ACKR2 (chemokine binding protein 2)
Signalling relations curated in SPIKE. Organism: Homo sapiens.

Member of: Rhodopsin-gamma (family)
Interacts with: CCL5 (IP) [PMID 16189514]; CCL2 (IP) [PMID 16189514]; CCL19 (IP) [PMID 16189514]; CCL13 (IP) [PMID 16189514]; CCL21 (IP) [PMID 16713569]